Carrageenan biosynthesis in red algae: A review
Carrageenan biosynthesis in red algae: A review. Antonin Chevenier, et al. Cell Surf. 2023 Dec;9:100097. PMC10311240, F1

Schematic representation of the putative biochemical pathway and localization of carrageenan biosynthesis. Question marks indicate open questions into the biosynthetic step. It remains unsure if formation of the 3,6-anhydro-bridge is catalyzed in the Golgi apparatus or in the extracellular matrix or both, thus the reactions within the dashed purple are not necessarily found in the Golgi apparatus. An asterisk (*) is used to show where biochemical activities have been demonstrated in red algae. APS: adenosine-5′-phosphosulfate; APSK: APS kinase; CST: Carbohydrate-sulfotransferase; G3P: Glyceraldehyde-3-phosphate; GALE: UDP-glucose-4-epimerase; GS: Galactose-sulfurylase; GT: Galactosyl-transferase; PAPS: 3′-phosphoadenosine-5′-phosphosulfate; PAP: 3′-phosphoadenosine-5′-phosphate; PPi: Pyrophosphate; SAT: Sulfate adenylyl-transferase; UDP-Gal: Uridine diphosphate galactose; UDP-Glu: Uridine diphosphate glucose; UDPGP: UDP–glucose pyrophosphorylase.
